Pathway figure: Hyperactivation of the PI3K/Akt/mTOR pathway drives oncogenic signaling
Paper: A Comprehensive Review of Nanotechnological Innovations in Cancer: from Molecular Pathways to Clinical Applications. Saqib Nawaz, et al. J Cancer. 2026;17(3). PMC13003547, F4
Automatic matches of the figure's words to Homo sapiens gene names (unchecked): PTEN, PIK3CA, MTOR

Caption: Hyperactivation of the PI3K/Akt/mTOR pathway drives oncogenic signaling. In cancer, mutations in PIK3CA or loss of PTEN lead to constitutive pathway activation, promoting unchecked cell survival, proliferation, and metabolic reprogramming. This dysregulation is a frequent therapeutic target in numerous malignancies
